Relations of Homo sapiens PTTG3P in Comparative Toxicogenomics Database, through Pathway Commons
This database curates links between chemicals and genes. Its gene-to-gene pairs are inferred by rule, often only because both genes are linked to the same chemical, so the cited papers may not show a direct effect.

PTTG3P has its expression controlled by TP53 [PMID 15016801].
PTTG3P is affected by (+)-catechin [PMID 24763279]; 17beta-estradiol [PMID 23019147]; 5-fluorouracil; Zinc deficiency [PMID 22171008]; aflatoxin B1 [PMID 20106945]; all-trans-retinoic acid [PMID 23724009]; beta-naphthoflavone [PMID 32858204]; chloropicrin [PMID 28476498]; cobalt dichloride [PMID 19376846]; cyclosporin A [PMID 20106945]; formaldehyde [PMID 23649840]; gold molecular entity [PMID 34973136]; methyl methanesulfonate [PMID 23649840]; palbociclib [PMID 22869556]; propanal [PMID 26079696]; sodium arsenite [PMID 28595984, 29301061].